(Gal)3 (GlcNAc)5 (LFuc)1 (Man)3 (Neu5Ac)3
KEGG glycan G04596

Properties:
  Mass: 3026.8
  Composition: (Gal)3 (GlcNAc)5 (LFuc)1 (Man)3 (Neu5Ac)3

Cross-references:
  CCSD
  GlyTouCan: G85101OA
  JCGGDB: JCGG-STR011072
